Possible Homo sapiens genes, matched automatically to the figure's text: MTOR, TSC2, TSC1, RHEB

Caption: Simplified schematic representation of the hyperactivated mammalian target of rapamycin (mTOR) signaling due to seizures. Once the mTOR pathway is activated, it acts on subsequent effectors to suppress autophagy, as well as promote protein synthesis and cell survival related to the epileptogenesis process. Arrows and bars represent activation and inhibition, respectively. PI3K, phosphatidylinositol 3-kinase; AKT, protein kinase B; TSC1/TSC2, tumor suppressor complex 1/2; Rheb, ras homolog enriched in brain; mTORC1, mTOR complex 1; mTORC2, mTOR complex 2; 4E-BP1, eukaryotic translation initiation factor 4E-binding protein 1; S6K, ribosomal S6 kinase.
Paper: Insights into Potential Targets for Therapeutic Intervention in Epilepsy. Cecilia Zavala-Tecuapetla, et al. Int J Mol Sci. 2020 Nov;21(22):8573. PMC7697405, F2
Pathway figure: Simplified schematic representation of the hyperactivated mammalian target of rapamycin (mTOR) signaling due to seizures
